Enzyme: Deleted entry
EC 2.4.1.42
Class: Transferases > Glycosyltransferases > Hexosyltransferases

## Comment
- Deleted entry: UDP-glucuronate-estriol 17beta-D-glucuronosyltransferase. Now included with EC 2.4.1.17, glucuronosyltransferase

## History
- EC 2.4.1.42 created 1972, deleted 1984
